Tamoxifen
Serranidae, Comparative Toxicogenomics Database, MeSH D013629

Interactions in context:
- Tamoxifen affects the reaction [ochratoxin A affects the reaction [Estradiol results in increased expression of ESR1 mRNA]] (PMID 30716354)
